a 1-acyl-2-arachidonoyl-sn-glycero-3-phospho-D-myo-inositol 4,5-bisphosphate (cpd45180) in ModelSEED biochemistry

formula C30H45O19P3R, charge -5; SMILES *C(=O)OC[C@H](COP(=O)([O-])O[C@@H]1[C@H](O)[C@H](O)[C@@H](OP(=O)([O-])[O-])[C@H](OP(=O)([O-])[O-])[C@H]1O)OC(=O)CCC/C=C\C/C=C\C/C=C\C/C=C\CCCCC

Synonyms: a 2-arachidonoyl-PI; a 2-arachidonoyl-phosphatidylinositol 4,5-bisphosphate

MetaCyc 2-Arachidonoyl-Phosphatidylinositols

Formed in:
- ATP + a 1-acyl-2-arachidonoyl-phosphatidylinositol 4-phosphate <=> ADP + H+ + a 1-acyl-2-arachidonoyl-sn-glycero-3-phospho-D-myo-inositol 4,5-bisphosphate (rxn58443)
Consumed in:
- H2O + a 1-acyl-2-arachidonoyl-sn-glycero-3-phospho-D-myo-inositol 4,5-bisphosphate <=> H+ + Ins(1,4,5)P3 + an 1-acyl-2-arachidonoyl-sn-glycerol (rxn57060)
- H2O + a 1-acyl-2-arachidonoyl-sn-glycero-3-phospho-D-myo-inositol 4,5-bisphosphate <=> Fatty-Acids + 2-arachidonoyl-sn-glycero-3-phospho-D-myo-inositol 4,5-bisphosphate (rxn59132)